Ortholog: lysophosphatidic acid receptor 6
KEGG ortholog K04273
Symbol: LPAR6, P2RY5

## Pathways
Phospholipase D signaling pathway (map04072)
Neuroactive ligand-receptor interaction (map04080)
PI3K-Akt signaling pathway (map04151)
Pathways in cancer (map05200)

## Diseases
Woolly hair (H00667)
Localized autosomal recessive hypotrichosis (H00784)
Hypotrichosis (H00786)

## Functional classification
KEGG Orthology (KO) > Brite Hierarchies > Protein families: signaling and cellular processes > G protein-coupled receptors
G protein-coupled receptors > Rhodopsin family > Lipid > Lysophosphatidic acid

## Genes in model organisms
Homo sapiens (human): LPAR6
Mus musculus (house mouse): Lpar6
Rattus norvegicus (rat): Lpar6
Danio rerio (zebrafish): lpar6b, si:dkey-3k24.8, 137488812, lpar6a

## Cross-references
GO: 0070915

## References
Pasternack SM et al. G protein-coupled receptor P2Y5 and its ligand LPA are involved in maintenance of human hair growth. Nat Genet 40:329-34 (2008) doi:10.1038/ng.84
